WASH complex subunit 5
KEGG ortholog K18464
Symbol: WASHC5, RTSC, SPG8

[Pathways]
  Endocytosis (map04144)

[Diseases]
  Hereditary spastic paraplegia (H00266)
  3C syndrome (H01568)

[Functional classification]
  KEGG Orthology (KO) > Brite Hierarchies > Protein families: genetic information processing > Membrane trafficking
  Membrane trafficking > Protein recycling > Others > WASH complex

[Genes in model organisms]
  Homo sapiens (human): WASHC5
  Mus musculus (house mouse): Washc5
  Drosophila melanogaster (fruit fly): Strump
  Caenorhabditis elegans (nematode): T05E7.3
  Rattus norvegicus (rat): Washc5
  Danio rerio (zebrafish): washc5
  Oryza sativa japonica (Japanese rice): 4335713

[References]
  Derivery E et al. The Arp2/3 activator WASH controls the fission of endosomes through a large multiprotein complex. Dev Cell 17:712-23 (2009) doi:10.1016/j.devcel.2009.09.010
